Smectite
Homo sapiens, Comparative Toxicogenomics Database, MeSH C033214

Effects on cell and tissue processes:
- Smectite inhibits the reaction [fumonisin B1 results in increased cell death], in Caco-2 Cells (PMID 27153755)
